Pathway: chorismate biosynthesis
Organism: Xanthomonas citri pv. citri (strain 306)

Class: Metabolic intermediate biosynthesis

Sub-pathway: chorismate from D-erythrose 4-phosphate and phosphoenolpyruvate
Step 2 of 7: 3-dehydroquinate synthase, gene aroB (XAC3011), UniProt Q8PI87, EC 4.2.3.4
  7-phospho-2-dehydro-3-deoxy-D-arabino-heptonate = 3-dehydroquinate + phosphate [RHEA:21968]
  Cofactors: NAD(+), Co(2+), Zn(2+)
  Location: Cytoplasm
  Evidence for the pathway: by sequence model
Step 3 of 7: 3-dehydroquinate dehydratase, gene aroQ (XAC0533), UniProt Q8PPZ9, EC 4.2.1.10
  3-dehydroquinate = 3-dehydroshikimate + H2O [RHEA:21096]
  Function: Catalyzes a trans-dehydration via an enolate intermediate.
  Evidence for the pathway: by sequence model
Step 4 of 7: Shikimate dehydrogenase (NADP(+)), gene aroE (XAC4034), UniProt Q8PFE9, EC 1.1.1.25
  shikimate + NADP(+) = 3-dehydroshikimate + NADPH + H(+) [RHEA:17737]
  Function: Involved in the biosynthesis of the chorismate, which leads to the biosynthesis of aromatic amino acids. Catalyzes the reversible NADPH linked reduction of 3-dehydroshikimate (DHSA) to yield shikimate (SA).
  Evidence for the pathway: by sequence model
Step 5 of 7: Shikimate kinase, gene aroK (XAC3010), UniProt Q8PI88, EC 2.7.1.71
  shikimate + ATP = 3-phosphoshikimate + ADP + H(+) [RHEA:13121]
  Cofactors: Mg(2+)
  Location: Cytoplasm
  Evidence for the pathway: by sequence model
Step 6 of 7: 3-phosphoshikimate 1-carboxyvinyltransferase, gene aroA (XAC1650), UniProt Q8PLY5, EC 2.5.1.19
  3-phosphoshikimate + phosphoenolpyruvate => 5-O-(1-carboxyvinyl)-3-phosphoshikimate + phosphate [RHEA:21256]
  Location: Cytoplasm
  Evidence for the pathway: by sequence model
Step 7 of 7: Chorismate synthase, gene aroC (XAC2725), UniProt Q8PJ20, EC 4.2.3.5
  5-O-(1-carboxyvinyl)-3-phosphoshikimate = chorismate + phosphate [RHEA:21020]
  Cofactors: FMNH2
  Function: Catalyzes the anti-1,4-elimination of the C-3 phosphate and the C-6 proR hydrogen from 5-enolpyruvylshikimate-3-phosphate (EPSP) to yield chorismate, which is the branch point compound that serves as the starting substrate for the three terminal pathways of aromatic amino acid biosynthesis. This reaction introduces a second double bond into the aromatic ring system.
  Evidence for the pathway: by sequence model
